ZNF514: pathway-derived functional interactions
Reactome functional interaction network. Organism: Homo sapiens.

- ZNF514 is acted on by [expression control] ZNF274.